Ortholog: D-glycero-alpha-D-manno-heptose-7-phosphate kinase
KEGG ortholog K07031
Symbol: hddA
EC: 2.7.1.168

[Reactions catalysed]
* D-glycero-alpha-D-manno-Heptose 7-phosphate + ATP <=> D-glycero-alpha-D-manno-Heptose 1,7-bisphosphate + ADP (R09770)

[Pathways]
* O-Antigen nucleotide sugar biosynthesis (map00541)
* Metabolic pathways (map01100)
* Biosynthesis of nucleotide sugars (map01250)

[Modules]
* GDP-DDmanHep biosynthesis, sedoheptulose-7P => GDP-DDmanHep (M01028)

[Functional classification]
* Enzymes > 2. Transferases > 2.7  Transferring phosphorus-containing groups > 2.7.1  Phosphotransferases with an alcohol group as acceptor > 2.7.1.168  D-glycero-alpha-D-manno-heptose-7-phosphate kinase

[Genes in model organisms]
* Mycobacterium tuberculosis H37Rv: hddA
* Synechocystis sp. PCC 6803: lmbP

[Cross-references]
* COG: COG2605

[References]
* Valvano MA et al. Novel pathways for biosynthesis of nucleotide-activated glycero-manno-heptose precursors of bacterial glycoproteins and cell surface polysaccharides. Microbiology 148:1979-89 (2002) doi:10.1099/00221287-148-7-1979
* Kneidinger B et al. Biosynthesis of nucleotide-activated D-glycero-D-manno-heptose. J Biol Chem 276:20935-44 (2001) doi:10.1074/jbc.M100378200
